MNXR184409: reaction in the MetaNetX namespace

Reaction: 2 5'-deoxyadenosine (MNXM1103313) + 2 hydrogen sulfide (MNXM1366460) + 4 Fe(2+) (MNXM1370983) + N(6)-[(R)-dihydrolipoyl]-L-lysine residue (MNXM17283) + 2 Oxidized-ferredoxins (MNXM588581) + 2 L-methionine (MNXM738804) + an [Fe-S] cluster scaffold protein (MNXM743904) = 2 S-adenosyl-L-methionine (MNXM1363767) + 8 H(+) (MNXM1) + 2 Reduced-ferredoxins (MNXM681091) + an [Fe-S] cluster scaffold protein carrying a [4Fe-4S]+2 cluster (MNXM743882) + a [lipoyl-carrier protein] N6-octanoyl-L-lysine (MNXM8958)
Mass and charge balanced.
Compounds:
- 5'-deoxyadenosine (MNXM1103313; chebi:17319), C10H13N5O3, charge 0, SMILES C[C@H]1O[C@@H](N2C=NC3=C2N=CN=C3N)[C@H](O)[C@@H]1O
- hydrogen sulfide (MNXM1366460; chebi:29919), HS, charge -1, SMILES [H][S-]
- Fe(2+) (MNXM1370983; chebi:29033), Fe, charge 2, SMILES [Fe+2]
- N(6)-[(R)-dihydrolipoyl]-L-lysine residue (MNXM17283; chebi:83100), C14H26N2O2S2*2, charge 0, SMILES [*]N[C@@H](CCCCNC(=O)CCCC[C@@H](S)CCS)C([*])=O
- Oxidized-ferredoxins (MNXM588581; seedM:cpd27757), Fe2S2*8, charge 6, SMILES [*][*][Fe+3]1([*][*])S[Fe+3]([*][*])([*][*])S1
- L-methionine (MNXM738804; chebi:57844), C5H11NO2S, charge 0, SMILES CSCC[C@H]([NH3+])C(=O)[O-]
- an [Fe-S] cluster scaffold protein (MNXM743904; metacycM:Iron-Sulfur-Cluster-Scaffold-Proteins), C12H20N4O4S4*8, charge 0, SMILES [*]N[C@@H](CS)C([*])=O.[*]N[C@@H](CS)C([*])=O.[*]N[C@@H](CS)C([*])=O.[*]N[C@@H](CS)C([*])=O
- S-adenosyl-L-methionine (MNXM1363767; chebi:59789), C15H23N6O5S, charge 1, SMILES C[S+](CC[C@H]([NH3+])C(=O)[O-])C[C@H]1O[C@@H](N2C=NC3=C2N=CN=C3N)[C@H](O)[C@@H]1O
- H(+) (MNXM1; mnx:PROTON), H, charge 1, SMILES [H+]
- Reduced-ferredoxins (MNXM681091; seedM:cpd28082), Fe2S2*8, charge 5, SMILES [*][*][Fe+2]1([*][*])S[Fe+3]([*][*])([*][*])S1
- an [Fe-S] cluster scaffold protein carrying a [4Fe-4S]+2 cluster (MNXM743882; metacycM:Fe4S4-Cluster-Protein), C12H16Fe4N4O4S8*8, charge -2, SMILES [*]N[C@@H](C[S-]->[Fe]12[S+]3[Fe]4(<-[S-]C[C@H](N[*])C([*])=O)[S+]1[Fe-]1(<-[S-]C[C@H](N[*])C([*])=O)[S+]2[Fe-]3(<-[S-]C[C@H](N[*])C([*])=O)[S+]41)C([*])=O
- a [lipoyl-carrier protein] N6-octanoyl-L-lysine (MNXM8958; metacycM:Octanoylated-domains), C14H26N2O2*2, charge 0, SMILES [*]N[C@@H](CCCCNC(=O)CCCCCCC)C([*])=O

The same reaction in each source database:
- ModelSEED rxn42083: 2 S-Adenosyl-L-methionine + 12 H+ + Octanoylated-domains + 2 Reduced-ferredoxins + Fe4S4-Cluster-Protein = 2 L-Methionine + 2 H2S + 2 5'-Deoxyadenosine + 4 Fe+2 + Dihydro-Lipoyl-Proteins + 2 Oxidized-ferredoxins + Iron-Sulfur-Cluster-Scaffold-Proteins
